Operon: yihV-csqR
Species: Escherichia coli K-12 MG1655
Database: RegulonDB 14.5
Location: 4073739-4075454, forward strand
Promoter sequences: the transcription start is the capital letter

Genes in order:
1. yihV (b3883): 6-deoxy-6-sulfofructose kinase
2. csqR (b3884): DNA-binding transcriptional dual regulator CsqR

Transcription units:
- yihV, csqR, from promoter yihVp1 (sigma70), start -27 from yihV, sequence tttatcgtcaaaaaattgacagccgtcactttttaaacaattggtgaaattaaaatgaacGcatcccaaaatgtttaagga; repressed by CsqR. Weak evidence, PMID 30372406, 29453395.
- csqR, from promoter csqRp (sigma70), start -28 from csqR, sequence agccgggatccctgactgtgatcaaacccgatcttttttgtcactttttgtataaaatgcCagggtgatggtttttcgagg; activated by CRP-cyclic-AMP; repressed by CRP-cyclic-AMP, CsqR. Weak evidence, PMID 29453395, 30372406.
